XCR1: innate immunity interactions
Curated in InnateDB. Organism: Homo sapiens.

- GATA3 physically associates with the XCR1 gene (physical association; XCR1 DNA). chromatin immunoprecipitation assay, T-helper 1 cell, peripheral blood, PMID 23232398
- GATA3 physically associates with the XCR1 gene (physical association; XCR1 DNA). chromatin immunoprecipitation assay, T-helper 2 cell, peripheral blood, PMID 23232398
- TBX21 (T-bet) physically associates with the XCR1 gene (physical association; XCR1 DNA). chromatin immunoprecipitation assay, T-helper 1 cell, peripheral blood, PMID 23232398